Organism: Arabidopsis thaliana
Category: Metabolite Pathway / Metabolic

Summary:
The biosynthesis of histidine begins with the transformation of D-ribose 5-phosphate through an ATP driven pyrophosphokinase resulting in the release of AMP, hydrogen ion and a phosphoribosyl pyrophosphate. The resulting compound then reacts with an ATP phosphoribosyltransferase resulting in the release of pyrophosphate and 1-(5-phosphoribosyl)-ATP. The latter compound then reacts with a histidine biosynthesis bifunctional protein resulting in the release of hydrogen ion, a pyrophosphate and phosphoribosyl-AMP. The resulting compound is then dehydrated through a histidine biosynthesis trifunctional protein resulting in the release of a phosphoribosylformiminoAICAR-phosphate. This compound then reacts with a 1-(5-phosphoribosyl)-5-[(5-phosphoribosylamino)methylideneamino] imidazole-4-carboxamide isomerase resulting in the release of a phosphoribulosylformimino-AICAR-P. This resulting compound then reacts with an L-glutamine through a imidazole glycerol phosphate synthase hisHF resulting in the release of glutamic acid, AICAR, hydrogen ion and D-Erythro-imidazoles glycerol phosphate. The latter compound reacts with a imidazoleglycerol-phosphate dehydratase results in the release of a water molecule and imidazole acetol-phosphate. The resulting compound reacts with L-glutamic acid through a histidinol-phosphate aminotransferase resulting in the release of oxoglutaric acid L-histidinol phosphate. Histidinol phosphate reacts with a water molecule through a histidinol-phosphatase resulting in the release of a phosphate and a histidinol. The resulting compound reacts with an NAD driven histidine biosynthesis trifunctional protein resulting in the release of histidinol. Histidinol reacts with water through a histidine biosynthesis trifunctional protein resulting in the release of L-histidine. Histidine is then degraded into histamine.

Reactions and transport:
1. Hydrogen Ion + Phosphoribosyl pyrophosphate + Adenosine triphosphate => 1-(5-phosphoribosyl)-ATP + Pyrophosphate; enzyme: ATP phosphoribosyltransferase 1, chloroplastic (ATP-PRT1)
2. Water + 1-(5-phosphoribosyl)-ATP => Hydrogen Ion + Phosphoribosyl-AMP + Pyrophosphate; enzyme: Histidine biosynthesis bifunctional protein hisIE, chloroplastic (AT-IE)
3. Phosphoribosyl-AMP => Water + PhosphoribosylformiminoAICAR-phosphate; enzyme: Histidine biosynthesis bifunctional protein hisIE, chloroplastic (AT-IE)
4. PhosphoribosylformiminoAICAR-phosphate => Phosphoribulosylformimino-AICAR-P; enzyme: 1-(5-phosphoribosyl)-5-[(5-phosphoribosylamino)methylideneamino] imidazole-4-carboxamide isomerase, chloroplastic (APG10); EC 5.3.1.16
5. Phosphoribulosylformimino-AICAR-P + L-Glutamine => L-Glutamic acid + AICAR + D-Erythro-imidazole-glycerol-phosphate + Hydrogen Ion; enzyme: Imidazole glycerol phosphate synthase hisHF, chloroplastic (AT-HF); EC 2.4.2.-,4.1.3.-
6. D-Erythro-imidazole-glycerol-phosphate => Water + Imidazole acetol-phosphate; enzyme: Imidazoleglycerol-phosphate dehydratase 2, chloroplastic (HISN5B); EC 4.2.1.19
7. L-Glutamic acid + Imidazole acetol-phosphate => Oxoglutaric acid + L-histidinol phosphate; enzyme: Histidinol-phosphate aminotransferase 1, chloroplastic (HPA1); EC 2.6.1.9
8. Water + L-histidinol phosphate => L-Histidinol + Phosphate; enzyme: Bifunctional phosphatase IMPL2, chloroplastic (IMPL2); EC 3.1.3.15
9. NAD + L-Histidinol => NADH + Hydrogen Ion + Histidinal; enzyme: Histidine biosynthesis bifunctional protein hisIE, chloroplastic (AT-IE)
10. Water + NAD + Histidinal => NADH + Hydrogen Ion + L-Histidine; enzyme: Histidine biosynthesis bifunctional protein hisIE, chloroplastic (AT-IE)
11. L-Histidine => Histamine + Carbon dioxide; enzyme: Serine decarboxylase (EMB1075); EC 4.1.1.-

Proteins:
Bifunctional phosphatase IMPL2, chloroplastic (IMPL2, Q6NPM8); Histidinol-phosphate aminotransferase 1, chloroplastic (HPA1, B9DHD3); Serine decarboxylase (EMB1075, Q9MA74); 1-(5-phosphoribosyl)-5-[(5-phosphoribosylamino)methylideneamino] imidazole-4-carboxamide isomerase, chloroplastic (APG10, O82782); ATP phosphoribosyltransferase 1, chloroplastic (ATP-PRT1, Q9S762); Imidazoleglycerol-phosphate dehydratase 2, chloroplastic (HISN5B, O23346); Imidazole glycerol phosphate synthase hisHF, chloroplastic (AT-HF, Q9SZ30); Histidine biosynthesis bifunctional protein hisIE, chloroplastic (AT-IE, O82768)

Metabolites:
1-(5-phosphoribosyl)-ATP; AICAR; Adenosine triphosphate; Carbon dioxide; D-Erythro-imidazole-glycerol-phosphate; Histamine; Histidinal; Hydrogen Ion; Imidazole acetol-phosphate; L-Glutamic acid; L-Glutamine; L-Histidine; L-Histidinol; L-histidinol phosphate; NAD; NADH; Oxoglutaric acid; Phosphate; Phosphoribosyl pyrophosphate; Phosphoribosyl-AMP; PhosphoribosylformiminoAICAR-phosphate; Phosphoribulosylformimino-AICAR-P; Pyrophosphate; Water

References:
PMID 9733547, PMID 11130712, PMID 27862469, PMID 10712555, PMID 9747713, PMID 10617197, PMID 9654139

Pathway: Histidine Metabolism (SMP0002429, PW002536)